Carnosine synthase (Uncharacterized protein, carns1, UniProt A0A1L8FKR8)

Organism: not recorded

Reactions catalysed:
Adenosine triphosphate + L-Histidine + β-Alanine => Adenosine diphosphate + Phosphate + Carnosine
Adenosine triphosphate + 3-Methylhistidine + β-Alanine => Adenosine diphosphate + Phosphate + Anserine